EC 1.14.18.1: tyrosinase (BRENDA) (part 13 of 21)
Reaction: 2 L-dopa + O2 = 2 dopaquinone + 2 H2O

Van Ranst, G.; Fievez, V.; Vandewalle, M.; De Riek, J.; Van Bockstaele, E. In vitro study of red clover polyphenol oxidase activity, activation, and effect on measured lipase activity and lipolysis (2009), J. Agric. Food Chem., 57, 6611-6617.
Organisms: Trifolium pratense
Protein: cultivars Milvus and Lemmon
Substrates and products: 4-methyl-catechol + O2 -> ?; L-tyrosine + O2 -> L-DOPA + H2O
Activators (+): damaging can activate PPO in red clover, measured as an increase in protein-bound phenols during wilting
Source tissue: plant
Names used: polyphenol oxidase; PPO

Bandyopadhyay, P.; Jha, S.; Imran Ali, S.K. Picolyl alkyl amines as novel tyrosinase inhibitors: Influence of hydrophobicity and substitution (2009), J. Agric. Food Chem., 57, 9780-9786.
Organisms: Agaricus bisporus
Substrates and products: L-DOPA + O2 -> dopaquinone + H2O (o-diphenolase activity); L-tyrosine + O2 -> L-DOPA + H2O (o-monophenolase activity)
Inhibitors (-): alpha-picolyl heptyl amine; alpha-picolyl nonyl amine; alpha-picolyl pentyl amine; alpha-picolyl propyl amine; beta-picolyl heptyl amine (uncompetitive inhibition of monophenolase and diphenolase activities); beta-picolyl nonyl amine; beta-picolyl pentyl amine (uncompetitive inhibition of monophenolase and diphenolase activities); beta-picolyl propyl amine (uncompetitive inhibition of monophenolase and diphenolase activities); gamma-picolyl heptyl amine (uncompetitive inhibition of monophenolase activity and mixed-type inhibition of diphenolase activity); gamma-picolyl nonyl amine; gamma-picolyl pentyl amine (uncompetitive inhibition of monophenolase activity and mixed-type inhibition of diphenolase activity); gamma-picolyl propyl amine (uncompetitive inhibition of monophenolase activity and mixed-type inhibition of diphenolase activity)
Ki: 18 mM for gamma-picolyl heptyl amine (in 0.1 M phosphate buffer (pH 6.5)); 20 mM for gamma-picolyl pentyl amine (in 0.1 M phosphate buffer (pH 6.5)); 23 mM for gamma-picolyl propyl amine (in 0.1 M phosphate buffer (pH 6.5))
IC50: 4.2 mM for gamma-picolyl pentyl amine (in 0.1 M phosphate buffer (pH 6.5)); 5.8 mM for gamma-picolyl propyl amine (in 0.1 M phosphate buffer (pH 6.5)); 6.8 mM for gamma-picolyl heptyl amine; 9.5 mM for beta-picolyl heptyl amine (in 0.1 M phosphate buffer (pH 6.5)); 12 mM for alpha-picolyl propyl amine (IC50 above 12 mM, in 0.1 M phosphate buffer (pH 6.5)); 12 mM for alpha-picolyl pentyl amine (IC50 above 12 mM, in 0.1 M phosphate buffer (pH 6.5)); 12 mM for alpha-picolyl heptyl amine (IC50 above 12 mM, in 0.1 M phosphate buffer (pH 6.5)); 12 mM for beta-picolyl propyl amine (in 0.1 M phosphate buffer (pH 6.5)); 12 mM for beta-picolyl pentyl amine (in 0.1 M phosphate buffer (pH 6.5))
Names used: tyrosinase

Gou, L.; Lu, Z.R.; Park, D.; Sang, H.; Shi, L.; Seong, J.; Bhak, J.; Park, Y.; Ren, Z.; Zou, F. The effect of histidine residue modification on tyrosinase activity and conformation: Inhibition kinetics and computational prediction (2008), J. Biomol. Struct. Dyn., 26, 395-401.
Organisms: Agaricus bisporus
Substrates and products: L-DOPA + O2 -> dopaquinone + H2O
Inhibitors (-): Bromoacetate (noncompetitive inhibition in a dose-dependent manner); histidine chemical modification of tyrosinase conspicuously inactivates enzyme activity
IC50: 25 mM for Bromoacetate
KM: 0.51 mM for L-Dopa
Names used: tyrosinase

Xue, C.B.; Luo, W.C.; Ding, Q.; Liu, S.Z.; Gao, X.X. Quantitative structure-activity relationship studies of mushroom tyrosinase inhibitors (2008), J. Comput. Aided Mol. Des., 22, 299-309.
Organisms: Agaricus bisporus
Inhibitors (-): (2E)-3-(4-hydroxyphenyl)prop-2-enoic acid; (2E)-3-(4-methoxyphenyl)prop-2-enoic acid; (2E)-3-phenylprop-2-enoic acid; 2-hydroxy-4-methoxybenzoic acid; 2-hydroxy-4-methylbenzoic acid; 2-hydroxy-5-methoxybenzoic acid; 2-hydroxy-5-methylbenzoic acid; 2-Hydroxybenzaldehyde; 2-hydroxybenzoic acid; 2-Methylbenzaldehyde; 2-Methylbenzoic acid; 3-Hydroxybenzaldehyde; 3-Methoxybenzaldehyde; 3-methylbenzaldehyde; 3-methylbenzoic acid; 4-(1-methylethyl)benzaldehyde; 4-(1-methylethyl)benzoic acid; 4-(hexyloxy)benzoic acid; 4-(pentyloxy)benzoic acid; 4-butoxybenzoic acid; 4-butylbenzaldehyde; 4-butylbenzoic acid; 4-ethenylbenzaldehyde; 4-ethenylbenzoic acid; 4-ethoxybenzoic acid; 4-Ethylbenzaldehyde; 4-ethylbenzoic acid; 4-heptylbenzaldehyde; 4-heptylbenzoic acid; 4-hexylbenzaldehyde; 4-hexylbenzoic acid; 4-hydroxybenzaldehyde; 4-hydroxybenzoic acid; 4-methoxybenzaldehyde; 4-methoxybenzoic acid; 4-methylbenzaldehyde; 4-methylbenzoic acid; 4-octylbenzaldehyde; 4-octylbenzoic acid; 4-pentylbenzaldehyde; 4-pentylbenzoic acid; 4-propoxybenzoic acid; 4-propylbenzaldehyde; 4-propylbenzoic acid; 4-tert-butylbenzaldehyde; 4-tert-butylbenzoic acid; benzaldehyde; benzoic acid
IC50: 0.008 mM for 4-hexylbenzaldehyde; 0.0088 mM for 4-heptylbenzaldehyde; 0.01 mM for 4-octylbenzaldehyde; 0.0135 mM for 4-pentylbenzaldehyde; 0.023 mM for 4-ethenylbenzaldehyde; 0.038 mM for 4-tert-butylbenzaldehyde; 0.038 mM for 4-butylbenzaldehyde; 0.075 mM for 4-propylbenzaldehyde; 0.075 mM for 4-(1-methylethyl)benzaldehyde; 0.082 mM for 4-octylbenzoic acid; 0.095 mM for 4-Ethylbenzaldehyde; 0.095 mM for 4-heptylbenzoic acid; 0.11 mM for 4-hexylbenzoic acid; 0.12 mM for 4-methylbenzaldehyde; 0.12 mM for 4-pentylbenzoic acid; 0.165 mM for 4-butylbenzoic acid; 0.215 mM for 4-tert-butylbenzoic acid; 0.225 mM for 4-(1-methylethyl)benzoic acid; 0.235 mM for 4-propylbenzoic acid; 0.29 mM for 4-ethylbenzoic acid; 0.33 mM for 4-ethenylbenzoic acid; 0.35 mM for 4-methoxybenzaldehyde; 0.35 mM for 4-methylbenzoic acid; 0.42 mM for 4-methoxybenzoic acid; 0.42 mM for (2E)-3-(4-methoxyphenyl)prop-2-enoic acid; 0.45 mM for 3-methylbenzaldehyde; 0.5 mM for (2E)-3-(4-hydroxyphenyl)prop-2-enoic acid; 0.58 mM for 3-methylbenzoic acid; 0.8 mM for benzaldehyde; 1 mM for benzoic acid; 1.1 mM for 4-ethoxybenzoic acid; 1.15 mM for 4-hydroxybenzaldehyde; 1.15 mM for 4-(hexyloxy)benzoic acid; 1.3 mM for 4-hydroxybenzoic acid; 1.4 mM for 4-(pentyloxy)benzoic acid; 1.65 mM for 2-hydroxy-4-methylbenzoic acid; 1.65 mM for 4-butoxybenzoic acid; 1.8 mM for 3-Methoxybenzaldehyde; 1.85 mM for 4-propoxybenzoic acid; 2.1 mM for (2E)-3-phenylprop-2-enoic acid; 2.15 mM for 2-hydroxy-5-methylbenzoic acid; 2.28 mM for 2-hydroxy-4-methoxybenzoic acid; 2.56 mM for 2-Methylbenzoic acid; 2.6 mM for 2-Methylbenzaldehyde; 2.85 mM for 2-Hydroxybenzaldehyde; 3.7 mM for 3-Hydroxybenzaldehyde; 4.3 mM for 2-hydroxybenzoic acid; 7.9 mM for 2-hydroxy-5-methoxybenzoic acid
Names used: phenoloxidase; tyrosinase

Zhuang, J.X.; Li, W.G.; Qiu, L.; Zhong, X.; Zhou, J.J.; Chen, Q.X. Inhibitory effects of Cefazolin and Cefodizime on the activity of mushroom tyrosinase (2009), J. Enzyme Inhib. Med. Chem., 24, 251-256.
Organisms: Agaricus bisporus
Substrates and products: L-tyrosine + O2 -> L-DOPA + H2O
Inhibitors (-): cefazolin (reversible, competitive inhibition of both monophenolase and diphenolase activities of tyrosinase); cefodizime (reversible, mixed-type inhibition of both monophenolase and diphenolase activities of tyrosinase)
Ki: 0.0129 mM for cefodizime (in 50 mM Na2HPO4-NaH2PO4 buffer (pH 6.8), at 30°C); 0.11 mM for cefazolin (in 50 mM Na2HPO4-NaH2PO4 buffer (pH 6.8), at 30°C)
IC50: 0.02 mM for cefazolin (for diphenolase activity of tyrosinase, in 50 mM Na2HPO4-NaH2PO4 buffer (pH 6.8), at 30°C); 0.13 mM for cefodizime (for monophenolase activity of tyrosinase, in 50 mM Na2HPO4-NaH2PO4 buffer (pH 6.8), at 30°C); 0.21 mM for cefodizime (for diphenolase activity of tyrosinase, in 50 mM Na2HPO4-NaH2PO4 buffer (pH 6.8), at 30°C); 7 mM for cefazolin (for monophenolase activity of tyrosinase, in 50 mM Na2HPO4-NaH2PO4 buffer (pH 6.8), at 30°C)
Names used: tyrosinase

Dedeoglu, N.; Guler, O.O. Differential in vitro inhibition of polyphenoloxidase from a wild edible mushroom Lactarius salmonicolor (2009), J. Enzyme Inhib. Med. Chem., 24, 464-470.
Organisms: Lactarius salmonicolor
Substrates and products: 2 catechol + O2 -> 2 1,2-benzoquinone + 2 H2O; 4-methylcatechol + O2 -> 4-methyl-1,2-benzoquinone + H2O; L-tyrosine + O2 -> dopaquinone + H2O; pyrogallol + O2 -> ?
Activators (+): sulfosalicylic acid
Inhibitors (-): beta-mercaptoethanol (uncompetitive inhibition); glutathione (mixed-type inhibition); L-cysteine (uncompetitive inhibition); L-tyrosine (uncompetitive inhibition); oxalic acid (uncompetitive inhibition); p-aminobenzenesulfonamide (competitive inhibition); syringic acid (uncompetitive inhibition)
Ki: 0.0000743 mM for oxalic acid (at 25°C); 0.0067 mM for glutathione (competitive inhibition, at 25°C); 0.0214 mM for syringic acid (at 25°C); 0.031 mM for beta-mercaptoethanol (at 25°C); 0.145 mM for L-cysteine (at 25°C); 0.16 mM for glutathione (noncompetitive inhibition, at 25°C); 0.267 mM for p-aminobenzenesulfonamide (at 25°C); 1.75 mM for L-tyrosine (at 25°C)
IC50: 0.00038 mM for L-tyrosine (at 25°C); 0.12 mM for oxalic acid (at 25°C); 0.15 mM for L-cysteine (at 25°C); 0.23 mM for p-aminobenzenesulfonamide (at 25°C); 0.4 mM for syringic acid (at 25°C); 0.49 mM for beta-mercaptoethanol (at 25°C); 0.91 mM for glutathione (at 25°C)
Specific activity: the crude extract has a specific activity of 4654.2 units/mg and the 26.6fold purified enzyme has a specific activity of 123809.5 units/mg, one unit is defined as the amount of enzyme that causes an increase of absorbance of 0.001 unit/min for 1 ml of enzyme at 25°C
pH optimum: 6 (using 4-methylcatechol as substrate); 7 (using pyrogallol as substrate); 7.5 (using catechol as substrate)
pH range: 4.5-11
Temperature range: 5-50 °C (at the shortest treatment time (5 min) the highest activity is seen at 5°C)
Thermal stability: 30-50 °C (activity is reasonably maintained after 40 min of incubation at temperature below 30°C, significant inactivation becomes apparent at 40°C, and more so at 50°C, enzyme activity decreases due to heat denaturation with increasing temperature)
Purification: ammonium sulfate precipitation and Sepharose 4B-L-tyrosine-p-amino benzoic acid affinity column chromatography
Names used: polyphenoloxidase; PPO

Abu Ubeid, A.; Zhao, L.; Wang, Y.; Hantash, B.M. Short-sequence oligopeptides with inhibitory activity against mushroom and human tyrosinase (2009), J. Invest. Dermatol., 129, 2242-2249.
Organisms: Agaricus bisporus, Homo sapiens
Substrates and products: L-DOPA + O2 -> dopaquinone + H2O [Homo sapiens, Agaricus bisporus]; L-tyrosine + O2 -> L-DOPA + H2O [Homo sapiens, Agaricus bisporus]
Inhibitors (-): hydroquinone [Agaricus bisporus, Homo sapiens]; KFEKKFEK [Agaricus bisporus]; L-Pro-L-Leu-Gly [Agaricus bisporus]; not inhibited by VLLK and KFEFKFEF [Agaricus bisporus]; RADSRADC [Agaricus bisporus]; RADSRADC (25% inhibition at 0.1 mM) [Homo sapiens]; SFLLRN [Agaricus bisporus]; YRSRKYSSWY [Agaricus bisporus]; YRSRKYSSWY (35% inhibition at 0.1 mM) [Homo sapiens]
IC50: 0.04 mM for YRSRKYSSWY (in 0.67 mM potassium phosphate buffer (pH 6.8), at 37°C) [Agaricus bisporus]; 0.123 mM for RADSRADC (in 0.67 mM potassium phosphate buffer (pH 6.8), at 37°C) [Agaricus bisporus]; 2.73 mM for L-Pro-L-Leu-Gly (in 0.67 mM potassium phosphate buffer (pH 6.8), at 37°C) [Agaricus bisporus]; 3.6 mM for KFEKKFEK (in 0.67 mM potassium phosphate buffer (pH 6.8), at 37°C) [Agaricus bisporus]; 8 mM for SFLLRN (in 0.67 mM potassium phosphate buffer (pH 6.8), at 37°C) [Agaricus bisporus]
Source tissue: melanocyte [Homo sapiens]
Names used: tyrosinase [Homo sapiens, Agaricus bisporus]

Shuster, V.; Fishman, A. Isolation, cloning and characterization of a tyrosinase with improved activity in organic solvents from Bacillus megaterium (2009), J. Mol. Microbiol. Biotechnol., 17, 188-200.
Organisms: Priestia megaterium
Substrates and products: (+)-catechin + O2 -> ? (60.8% activity compared to L-DOPA); (+/-)-catechin + O2 -> ? (58.7% activity compared to L-DOPA); 2 catechol + O2 -> 2 1,2-benzoquinone + 2 H2O (10.3% activity compared to L-DOPA); 3-aminophenol + O2 -> ? (3.9% activity compared to L-DOPA); caffeic acid + O2 -> caffeoyl quinone + H2O (60.9% activity compared to L-DOPA); chlorogenic acid + O2 -> ? (20.1% activity compared to L-DOPA); D-DOPA + O2 -> D-dopaquinone + H2O (34.0% activity compared to L-DOPA); D-tyrosine + O2 -> D-dopa + H2O (20.3% activity compared to L-DOPA); DL-DOPA + O2 -> DL-dopaquinone + H2O (78% activity compared to L-DOPA); DL-tyrosine + O2 -> DL-DOPA + H2O (20.6% activity compared to L-DOPA); epicatechin + O2 -> ? (23.4% activity compared to L-DOPA); L-Dopa + O2 -> L-dopaquinone + H2O (100% activity); L-tyrosine + O2 -> L-DOPA + H2O (35.6% activity compared to L-DOPA); vanillic acid, 1-naphthol, 2,6-dimethoxyphenol, and resorcinol are no substrates for tyrosinase; o-coumaric acid + O2 -> ? (less than 1% activity compared to L-DOPA); p-coumaric acid + O2 -> caffeic acid + H2O (6.1% activity compared to L-DOPA); p-hydroxybenzoic acid + O2 -> ? (less than 1% activity compared to L-DOPA); phenol + O2 -> ? (less than 1% activity compared to L-DOPA); phloroglucin + O2 -> ? (1.6% activity compared to L-DOPA); pyrogallol + O2 -> ? (99.9% activity compared to L-DOPA); tyramine + O2 -> ? (2.5% activity compared to L-DOPA)
Activators (+): 2-propanol (activity is enhanced in the presence of 10-50% (v/v)); DMSO (activity is enhanced in the presence of 10-50% (v/v), the activity in 30% (v/v) DMSO is 170% of the activity in water and the enantioselectivity towards L-DOPA decreases by 40%); ethanol (activity is enhanced in the presence of 10-50% (v/v)); methanol (activity is enhanced in the presence of 10-50% (v/v), the residual activity following an incubation period of 17 h in 0-70% methanol is constant)
Inhibitors (-): beta-mercaptoethanol (complete inhibition at 1.0 mM); EDTA (27% inhibition at 1.0 mM); glutathione (complete inhibition at 1.0 mM); Sodium diethyldithiocarbamate (complete inhibition at 1.0 mM)
KM: 0.075 mM for L-tyrosine (in 50 mM potassium phosphate buffer (pH 7.0)); 0.35 mM for L-Dopa (in 50 mM potassium phosphate buffer (pH 7.0)); 0.73 mM for L-Dopa (in 50 mM potassium phosphate buffer (pH 7.0), with 30% (v/v) DMSO); 1.18 mM for D-Dopa (in 50 mM potassium phosphate buffer (pH 7.0)); 1.7 mM for D-Dopa (in 50 mM potassium phosphate buffer (pH 7.0), with 30% (v/v) DMSO)
kcat: 2.5 s-1 for L-tyrosine (in 50 mM potassium phosphate buffer (pH 7.0)); 6 s-1 for D-Dopa (in 50 mM potassium phosphate buffer (pH 7.0)); 10.1 s-1 for L-Dopa (in 50 mM potassium phosphate buffer (pH 7.0)); 12.12 s-1 for D-Dopa (in 50 mM potassium phosphate buffer (pH 7.0), with 30% (v/v) DMSO); 21.3 s-1 for L-Dopa (in 50 mM potassium phosphate buffer (pH 7.0), with 30% (v/v) DMSO)
kcat/KM: 5.1 mM-1 s-1 for D-Dopa (in 50 mM potassium phosphate buffer (pH 7.0)); 7.1 mM-1 s-1 for D-Dopa (in 50 mM potassium phosphate buffer (pH 7.0), with 30% (v/v) DMSO); 28.9 mM-1 s-1 for L-Dopa (in 50 mM potassium phosphate buffer (pH 7.0)); 29.2 mM-1 s-1 for L-Dopa (in 50 mM potassium phosphate buffer (pH 7.0), with 30% (v/v) DMSO); 32.9 mM-1 s-1 for L-tyrosine (in 50 mM potassium phosphate buffer (pH 7.0))
Subunits: monomer (1 * 31000, gel filtration)
Molecular weight: 31000 Da (gel filtration); 35000 Da (SDS-PAGE)
pH optimum: 7 (the maximum activity for both monophenolase and diphenolase activities of tyrosinase is observed at pH 7.0)
pH range: 4-7 (for diphenolase activity of tyrosinase); 4-10 (for monophenolase activity of tyrosinase)
Temperature optimum: 50 °C (the maximum activity for both monophenolase and diphenolase activities of tyrosinase is observed at 50°C)
Temperature range: 10-70 °C
Thermal stability: 50-70 °C (the enzyme is fully stable below 50°C, but rapidly loses its activity at 70°C)
Cloning: expressed in Escherichia coli BL21(DE3) cells
Purification: Ni2+-bound affinity column chromatography, gel filtration
Names used: tyrosinase

Wu, B.; Chen, J.; Qu, H.; Cheng, Y. Complex sesquiterpenoids with tyrosinase inhibitory activity from the leaves of Chloranthus tianmushanensis (2008), J. Nat. Prod., 71, 877-880.
Organisms: Agaricus bisporus
Substrates and products: L-DOPA + O2 -> dopaquinone + H2O
Inhibitors (-): 8-O-methyltianmushanol; kojic acid; atractylenolide III, isofuranodiene, glechomanolide, and chloranthalactone A exhibit no inhibition against tyrosinase; tianmushanol
IC50: 0.243 mM for kojic acid (in 50 mM Na-phosphate buffer (pH 6.8), at 37°C); 0.312 mM for 8-O-methyltianmushanol (in 50 mM Na-phosphate buffer (pH 6.8), at 37°C); 0.358 mM for tianmushanol (in 50 mM Na-phosphate buffer (pH 6.8), at 37°C)
Names used: tyrosinase

Antonella Fai, A.F.; Corda, M.; Era, B.; Fadda, M.; Matos, M.; Quezada, E.; Santana, L.; Picciau, C.; Podda, G.; Delogu, G. Tyrosinase inhibitor activity of coumarin-resveratrol hybrids (2009), Molecules, 14, 2514-2520.
Organisms: Agaricus bisporus
Substrates and products: L-DOPA + O2 -> dopaquinone + H2O
Inhibitors (-): 3-(3',4',5'-trihydroxyphenyl)-6,8-dihydroxycoumarin (potent, non-competitive tyrosinase inhibitor, 68.3% inhibition at 0.8 mM); 3-(3-hydroxyphenyl)-2H-chromen-2-one (19.3% inhibition at 0.8 mM); 6-hydroxy-3-(4'-hydroxyphenyl)coumarin (26.7% inhibition at 0.8 mM); 7-hydroxy-3-(4-hydroxyphenyl)-2H-chromen-2-one (9.6% inhibition at 0.8 mM); umbelliferone
IC50: 0.1 mM for 7-hydroxy-3-(4-hydroxyphenyl)-2H-chromen-2-one (IC50 above 0.1 mM, in 0.067 M phosphoric acid buffer (pH 6.8), at 25°C); 0.27 mM for 3-(3',4',5'-trihydroxyphenyl)-6,8-dihydroxycoumarin (in 0.067 M phosphoric acid buffer (pH 6.8), at 25°C); 0.42 mM for umbelliferone (in 0.067 M phosphoric acid buffer (pH 6.8), at 25°C); 1.567 mM for 6-hydroxy-3-(4'-hydroxyphenyl)coumarin (in 0.067 M phosphoric acid buffer (pH 6.8), at 25°C); 3.68 mM for 3-(3-hydroxyphenyl)-2H-chromen-2-one (in 0.067 M phosphoric acid buffer (pH 6.8), at 25°C)
Names used: tyrosinase

Nithitanakool, S.; Pithayanukul, P.; Bavovada, R.; Saparpakorn, P. Molecular docking studies and anti-tyrosinase activity of Thai mango seed kernel extract (2009), Molecules, 14, 257-265.
Organisms: Agaricus bisporus
Substrates and products: L-tyrosine + O2 -> dopaquinone + H2O
Inhibitors (-): gallic acid (shows a concentration-dependent inhibitory activity against tyrosinase with IC50 of 0.644 mg/ml); kojic acid (IC50 of 0.0021 mg/ml); methyl gallate (shows a concentration-dependent inhibitory activity against tyrosinase with IC50 of 0.0625 mg/ml); the alcoholic extract from seed kernels of Thai mango (Mangifera indica L. cultivar Fahlun) exhibits potent, dose-dependent inhibitory effect on tyrosinase with respect to L-DOPA with IC50 of 0.09863 mg/ml; pentagalloyl glucopyranose (exhibits potent, dose-dependent inhibitory effect on tyrosinase with respect to L-DOPA with IC50 of 0.04265 mg/ml)
Names used: tyrosinase

Cai, G.; Bae, Y.; Zhang, Y.; He, Y.; Jiang, M.; He, L. Expression and characterization of two tyrosinases from the trematode Schistosoma japonicum (2009), Parasitol. Res., 104, 601-609.
Organisms: Schistosoma japonicum
Protein: Q5DB10, Q5DHS0
Substrates and products: 2 catechol + O2 -> 2 1,2-benzoquinone + 2 H2O; L-tyrosine methyl ester + O2 -> L-DOPA methyl ester + H2O
Inhibitors (-): allyl thiourea
Function: physiological function (tyrosinases might play a significant role during egg shell formation in Schistosoma japonicum)
Source tissue: adult (isozyme TYR1 is strictly transcribed in the mature adult female worm, the transcript is not expressed in cercariae stage, the gene of the adult male worm shows very low transcription levels); adult (isozyme TYR2 is strictly transcribed in the mature adult female worm, the transcript is not expressed in cercariae stage, the gene of the adult male worm shows very low transcription levels)
Subunits: homodimer
Molecular weight: 41000 Da (mature form containing the two copper binding domains, SDS-PAGE); 55000 Da (isozyme TYR1, calculated from amino acid sequence); 56800 Da (isozyme TYR2, calculated from amino acid sequence)
pI: 8.9 (isozyme TYR1, calculated from amino acid sequence); 9 (isozyme TYR2, calculated from amino acid sequence)
Cloning: expressed in Escherichia coli BL21(DE3) cells
Purification: Ni-NTA agarose column chromatography
Names used: TYR1 (isozyme); TYR2 (isozyme); tyrosinase

Parveen, I.; Winters, A.; Threadgill, M.D.; Hauck, B.; Morris, P. Extraction, structural characterisation and evaluation of hydroxycinnamate esters of orchard grass (Dactylis glomerata) as substrates for polyphenol oxidase (2008), Phytochemistry, 69, 2799-2806.
Organisms: Dactylis glomerata
Protein: cultivar Abertop
Substrates and products: (1R,3R,4S,5R)-3-[[(2E)-3-(3,4-dihydroxyphenyl)prop-2-enoyl]oxy]-1,4,5-trihydroxycyclohexanecarboxylic acid + O2 -> (1R,3R,4S,5R)-3-[[(2E)-3-(3,4-dioxocyclohexa-1,5-dien-1-yl)prop-2-enoyl]oxy]-1,4,5-trihydroxycyclohexanecarboxylic acid + H2O; (1S,3R,4S,5R)-4-[[(2E)-3-(3,4-dihydroxyphenyl)prop-2-enoyl]oxy]-1,3,5-trihydroxycyclohexanecarboxylic acid + O2 -> (1S,3R,4S,5R)-4-[[(2E)-3-(3,4-dioxocyclohexa-1,5-dien-1-yl)prop-2-enoyl]oxy]-1,3,5-trihydroxycyclohexanecarboxylic acid + H2O; 2-caffeoylisocitric acid + O2 -> ? (i.e., E-3-carboxy-2-(3-(3,4-dihydroxyphenyl)prop-2-enoyloxy)pentanedioic acid); 2-caffeoylisocitric acid 6-methyl ester + O2 -> ? (i.e, E-2-(3-(3,4-dihydroxyphenyl)prop-2-enoyloxy)-3-(methoxycarbonyl)pentanedioic acid); 2-hydroxy-1-[[(2E)-3-(4-hydroxy-3-methoxyphenyl)prop-2-enoyl]oxy]propane-1,2,3-tricarboxylic acid + O2 -> 3-C-carboxy-2-deoxy-4-O-[(2E)-3-(3-methoxy-4-oxocyclohexa-1,5-dien-1-yl)prop-2-enoyl]pentaric acid + H2O; 2-O-caffeoylhydroxycitric acid + O2 -> ? (i.e., E-3-carboxy-2-(3-(3,4-dihydroxyphenyl)prop-2-enoyloxy)-3-hydroxypentanedioic acid); 2-O-caffeoylthreonic acid + O2 -> ? (i.e., E-2-(3-(3,4-dihydroxyphenyl)prop-2-enoyloxy)-3,4-dihydroxybutanoic acid); 2-[[(2E)-3-(3,4-dihydroxyphenyl)prop-2-enoyl]oxy]-3,4-dihydroxybutanoic acid + O2 -> 2-[[(2E)-3-(3,4-dioxocyclohexa-1,5-dien-1-yl)prop-2-enoyl]oxy]-3,4-dihydroxybutanoic acid + H2O; 4-methylbenzene-1,2-diol + O2 -> ?; chlorogenic acid + O2 -> ? (the major polyphenol oxidase substrate is chlorogenic acid); L-tyrosine + O2 -> L-DOPA + H2O; p-coumaric acid + O2 -> ?
KM: 0.37 mM for 2-caffeoylisocitric acid (apparent value); 0.82 mM for 2-caffeoylisocitric acid 6-methyl ester (apparent value); 2.62 mM for 4-methylbenzene-1,2-diol (apparent value); 3.47 mM for chlorogenic acid (apparent value)
Source tissue: leaf
pH optimum: 7 (with 10 mM 4-methylbenzene-1,2-diol as substrate in citrate-phosphate buffer)
Names used: catechol oxidase; catecholase; Diphenol oxidase; o-diphenolase; phenolase; polyphenol oxidase; PPO; tyrosinase

Olivares, C.; Solano, F. New insights into the active site structure and catalytic mechanism of tyrosinase and its related proteins (2009), Pigment Cell Melanoma Res., 22, 750-760.
Organisms: Gallus gallus, Homo sapiens, Mus musculus, Streptomyces castaneoglobisporus
Substrates and products: L-tyrosine + L-dopa + O2 -> L-dopa + dopaquinone + H2O [Gallus gallus, Mus musculus, Homo sapiens, Streptomyces castaneoglobisporus]
Metals and ions: Cu2+ (tyrosinases is a copper-containing enzyme belonging to the type 3 copper protein family) [Gallus gallus, Mus musculus, Homo sapiens, Streptomyces castaneoglobisporus]
Function: physiological function (tyrosinases are essential enzymes in melanin biosynthesis and therefore responsible for pigmentation of skin and hair) [Mus musculus, Homo sapiens]
Post-translational modification: glycoprotein (single chain type I membrane glycoprotein) [Gallus gallus, Mus musculus, Homo sapiens, Streptomyces castaneoglobisporus]
Names used: monophenol monooxygenase [Gallus gallus, Mus musculus, Homo sapiens, Streptomyces castaneoglobisporus]; tyr [Gallus gallus, Mus musculus, Homo sapiens, Streptomyces castaneoglobisporus]; tyrosinase (this enzyme is able to catalyse two different reactions: the hydroxylation of monophenols to o-diphenols (monophenolase or cresolase activity, EC 1.14.18.1), and the oxidation of o-diphenols to o-quinones (diphenolase or catechol oxidase activity, EC 1.10.3.1)) [Gallus gallus, Mus musculus, Homo sapiens, Streptomyces castaneoglobisporus]

Nugroho, A.; Choi, J.K.; Park, J.H.; Lee, K.T.; Cha, B.C.; Park, H.J. Two new flavonol glycosides from Lamium amplexicaule L. and their in vitro free radical scavenging and tyrosinase inhibitory activities (2009), Planta Med., 75, 364-366.
Organisms: Agaricus bisporus
Substrates and products: L-tyrosine + O2 -> L-DOPA + H2O
Inhibitors (-): ascorbic acid (IC50 of 0.0066 mg/ml); kaempferol 3-O-alpha-L-rhamnopyranosyl-(1->6)-beta-D-glucopyranoside (IC50 of 0.1806 mg/ml); kaempferol 3-O-[beta-D-glucopyranosyl-(1->4)][alpha-L-rhamnopyranosyl-(1->6)]-beta-D-glucopyranoside (IC50 of 0.1935 mg/ml); not inhibited by alpha-tocopherol; quercetin 3-O-alpha-L-rhamnopyranosyl-(1->6)-beta-D-glucopyranoside (IC50 of 0.1297 mg/ml); quercetin 3-O-[beta-D-glucopyranosyl-(1->4)][alpha-L-rhamnopyranosyl-(1->6)]-beta-D-glucopyranoside (IC50 of 0.1462 mg/ml)
Names used: tyrosinase

Sendovski, M.; Kanteev, M.; Shuster Ben-Yosef, V.; Adir, N.; Fishman, A. Crystallization and preliminary X-ray crystallographic analysis of a bacterial tyrosinase from Bacillus megaterium (2010), Acta Crystallogr. Sect. F, 66, 1101-1103.
Organisms: Priestia megaterium
Substrates and products: L-DOPA + O2 -> dopaquinone + H2O
Metals and ions: Cu2+ (a type 3 copper enzyme possessing two copper ions in the active site)
Molecular weight: 35000 Da (SDS-PAGE)
Crystal structure: hanging drop vapor diffusion method, using 18% (w/v) PEG 8000, 0.2 M zinc acetate, 0.1 M cacodylic acid pH 5.6-6.1, at 16°C
Cloning: expressed in Escherichia coli BL21(DE3) cells
Purification: Ni2+-bound affinity column chromatography and AEC-HPLC column chromatography
Names used: tyr; tyrosinase

Ismaya, W.T.; Rozeboom, H.J.; Schurink, M.; Boeriu, C.G.; Wichers, H.; Dijkstra, B.W. Crystallization and preliminary X-ray crystallographic analysis of tyrosinase from the mushroom Agaricus bisporus (2011), Acta Crystallogr. Sect. F, 67, 575-578.
Organisms: Agaricus bisporus
Protein: PPO2 (O42713)
Natural substrates and products: L-tyrosine + O2 -> dihydroxyphenylalanine quinone + H2O
Substrates and products: L-Dopa + O2 -> L-dopaquinone + H2O
Subunits: heterotetramer (2 * 45000 + 2 * 14000, SDS-PAGE)
Molecular weight: 14000 Da (2 * 45000 + 2 * 14000, SDS-PAGE); 45000 Da (2 * 45000 + 2 * 14000, SDS-PAGE); 110000 Da (dynamic light scattering); 120000 Da (gel filtration)
Crystal structure: hanging drop vapor diffusion method, using 10% (w/v) PEG 4000, 100 mM sodium acetate buffer pH 4.6 and 5 mM HoCl3
Purification: Superdex S-200 filtration
Names used: tyrosinase

Holzapfel, C.; Shahrokh, P.; Kafkewitz, D. Polyphenol oxidase activity in the roots of seedlings of Bromus (Poaceae) and other grass genera (2010), Am. J. Bot., 97, 1195-1199.
Organisms: Bromus carinatus, Bromus diandrus var. rigidus, Bromus erectus, Bromus fasciculatus, Bromus hordeaceus, Bromus inermis, Bromus japonicus, Bromus kalmii, Bromus tectorum, Bromus madritensis
Protein: subsp. delileana [Bromus madritensis]
Substrates and products: caffeic acid + O2 -> ? [Bromus tectorum]; catechol + O2 -> ? (weak substrate) [Bromus inermis, Bromus erectus, Bromus tectorum, Bromus carinatus, Bromus fasciculatus, Bromus hordeaceus, Bromus japonicus, Bromus kalmii, Bromus madritensis, Bromus diandrus var. rigidus]; L-DOPA + O2 -> dopaquinone + H2O [Bromus inermis, Bromus erectus, Bromus tectorum, Bromus carinatus, Bromus fasciculatus, Bromus hordeaceus, Bromus japonicus, Bromus kalmii, Bromus madritensis, Bromus diandrus var. rigidus]; L-tyrosine + O2 -> dopaquinone + H2O [Bromus inermis, Bromus erectus, Bromus tectorum, Bromus carinatus, Bromus fasciculatus, Bromus hordeaceus, Bromus japonicus, Bromus kalmii, Bromus madritensis, Bromus diandrus var. rigidus]; protocatechuic acid (3,4-dihydroxybenzoic acid) shows little or no activity as a sole substrate [Bromus inermis, Bromus erectus, Bromus tectorum, Bromus carinatus, Bromus fasciculatus, Bromus hordeaceus, Bromus japonicus, Bromus kalmii, Bromus madritensis, Bromus diandrus var. rigidus]
Activators (+): catechol (5 mM catechol results in a 5-8fold acceleration of the rate of oxidation of 2.5 mM L-Dopa) [Bromus inermis, Bromus erectus, Bromus tectorum, Bromus carinatus, Bromus fasciculatus, Bromus hordeaceus, Bromus japonicus, Bromus kalmii, Bromus madritensis, Bromus diandrus var. rigidus]; the presence of 5 mM of the following monophenolics has no effect on the rate of oxidation of 2.5 mM L-Dopa: 2-hydroxybenzoic acid (salicylic acid), 3-hydroxybenzoic acid, 4-hydroxybenzoic acid, (2-, 3-, or 4-)coumaric acids (2-, 3-, or 4-hydroxycinnamic acid). Additionally, neither 5 mM vanillin (4-hydroxy-3-methoxybenzaldehyde) nor pyrogallol (1,2,3-trihydroxybenzene) has any effect of the oxidation of 2.5 mM L-DOPA [Bromus inermis]; the presence of 5 mM of the following monophenolics have no effect on the rate of oxidation of 2.5 mM L-Dopa: 2-hydroxybenzoic acid (salicylic acid), 3-hydroxybenzoic acid, 4-hydroxybenzoic acid, (2-, 3-, or 4-)coumaric acids (2-, 3-, or 4-hydroxycinnamic acid). Additionally, neither 5 mM vanillin (4-hydroxy-3-methoxybenzaldehyde) nor pyrogallol (1,2,3-trihydroxybenzene) has any effect of the oxidation of 2.5 mM L-Dopa [Bromus erectus, Bromus tectorum, Bromus carinatus, Bromus fasciculatus, Bromus hordeaceus, Bromus japonicus, Bromus kalmii, Bromus madritensis, Bromus diandrus var. rigidus]
Source tissue: root [Bromus inermis, Bromus erectus, Bromus tectorum, Bromus carinatus, Bromus fasciculatus, Bromus hordeaceus, Bromus japonicus, Bromus kalmii, Bromus madritensis, Bromus diandrus var. rigidus]; seedling [Bromus inermis, Bromus erectus, Bromus tectorum, Bromus carinatus, Bromus fasciculatus, Bromus hordeaceus, Bromus japonicus, Bromus kalmii, Bromus madritensis, Bromus diandrus var. rigidus]
Names used: polyphenol oxidase [Bromus inermis, Bromus erectus, Bromus tectorum, Bromus carinatus, Bromus fasciculatus, Bromus hordeaceus, Bromus japonicus, Bromus kalmii, Bromus madritensis, Bromus diandrus var. rigidus]; PPO [Bromus inermis, Bromus erectus, Bromus tectorum, Bromus carinatus, Bromus fasciculatus, Bromus hordeaceus, Bromus japonicus, Bromus kalmii, Bromus madritensis, Bromus diandrus var. rigidus]

Guo, Y.J.; Pan, Z.Z.; Chen, C.Q.; Hu, Y.H.; Liu, F.J.; Shi, Y.; Yan, J.H.; Chen, Q.X. Inhibitory effects of fatty acids on the activity of mushroom tyrosinase (2010), Appl. Biochem. Biotechnol., 162, 1564-1573.
Organisms: Agaricus bisporus
Substrates and products: L-DOPA + O2 -> dopaquinone + H2O (monophenolase activity); L-Tyr + O2 -> L-Dopa + H2O (diphenolase activity)
Inhibitors (-): (2E)-but-2-enoic acid (non-competitive inhibition); (2E,4E)-hexa-2,4-dienoic acid (non-competitive inhibition); 4-chlorosalicylic acid; alpha-cyano-4-hydroxycinnamic acid; azelaic acid; cefazolin; cefodizime; hexanoic acid (mixed-type inhibition); kojic acid; not inhibited by butyric acid; octanoic acid (mixed-type inhibition); phloridzin dihydrate; tropolone
Ki: 0.91 mM for (2E,4E)-hexa-2,4-dienoic acid (in 50 mM Na2HPO4-NaH2PO4 buffer (pH 6.8), at 30°C); 1.54 mM for octanoic acid (in 50 mM Na2HPO4-NaH2PO4 buffer (pH 6.8), at 30°C); 2.51 mM for hexanoic acid (in 50 mM Na2HPO4-NaH2PO4 buffer (pH 6.8), at 30°C); 12 mM for (2E)-but-2-enoic acid (in 50 mM Na2HPO4-NaH2PO4 buffer (pH 6.8), at 30°C)
IC50: 0.9 mM for (2E,4E)-hexa-2,4-dienoic acid (value for inhibition of diphenolase activity, in 50 mM Na2HPO4-NaH2PO4 buffer (pH 6.8), at 30°C); 2.15 mM for octanoic acid (value for inhibition of diphenolase activity, in 50 mM Na2HPO4-NaH2PO4 buffer (pH 6.8), at 30°C); 3.06 mM for octanoic acid (value for inhibition of monophenolase activity, in 50 mM Na2HPO4-NaH2PO4 buffer (pH 6.8), at 30°C); 3.35 mM for hexanoic acid (value for inhibition of diphenolase activity, in 50 mM Na2HPO4-NaH2PO4 buffer (pH 6.8), at 30°C); 4.95 mM for (2E,4E)-hexa-2,4-dienoic acid (value for inhibition of monophenolase activity, in 50 mM Na2HPO4-NaH2PO4 buffer (pH 6.8), at 30°C); 12.05 mM for (2E)-but-2-enoic acid (value for inhibition of diphenolase activity, in 50 mM Na2HPO4-NaH2PO4 buffer (pH 6.8), at 30°C); 13.2 mM for hexanoic acid (value for inhibition of monophenolase activity, in 50 mM Na2HPO4-NaH2PO4 buffer (pH 6.8), at 30°C); 20 mM for (2E)-but-2-enoic acid (value for inhibition of monophenolase activity, in 50 mM Na2HPO4-NaH2PO4 buffer (pH 6.8), at 30°C)
Function: physiological function (tyrosinase is a key enzyme in the melanin biosynthesis)
Names used: tyrosinase